Curated chemical-gene interactions, Comparative Toxicogenomics Database
Organism: Caenorhabditis elegans

Effects on cell and tissue processes:
- the compound results in increased negative regulation of clathrin-dependent endocytosis, in Body Regions (PMID 31369748)
- the compound results in decreased response to silicon dioxide, in Body Regions (PMID 31369748)

Compound: Chlorpromazine (MeSH D002746)
